Organism: Salmo salar (Atlantic salmon)

Sub-pathway: D-glyceraldehyde 3-phosphate and glycerone phosphate from D-glucose
Step 4 of 4: Fructose-bisphosphate aldolase A, UniProt B5DGM7, EC 4.1.2.13
  beta-D-fructose 1,6-bisphosphate <=> D-glyceraldehyde 3-phosphate + dihydroxyacetone phosphate [RHEA:14729]
  Evidence for the pathway: by similarity

Sub-pathway: pyruvate from D-glyceraldehyde 3-phosphate
Step 4 of 5: Beta-enolase, gene ENO3, UniProt B5DGQ7, EC 4.2.1.11
  (2R)-2-phosphoglycerate <=> phosphoenolpyruvate + H2O [RHEA:10164]
  Cofactors: Mg(2+)
  Location: Cytoplasm
  Evidence for the pathway: by similarity

Pathway: glycolysis (carbohydrate degradation) in Salmo salar (Atlantic salmon).
